Ganglioside Fuc(Gal)-GM1(t18:0)
===============================

SwissLipids class SLM:000758503.
Synonyms: alpha-D-galactosyl-(1->3)-[alpha-L-fucosyl-(1->2)]-beta-D-galactosyl-(1->3)-N-acetyl-beta-D-galactosaminyl-(1->4)-[N-acetyl-alpha-neuraminosyl-(2->3)]-beta-D-galactosyl-(1->4)-beta-D-glucosyl-(1<->1')-ceramide(t18:0)(1-)
Parent class: alpha-D-galactosyl-(1->3)-[alpha-L-fucosyl-(1->2)]-beta-D-galactosyl-(1->3)-N-acetyl-beta-D-galactosaminyl-(1->4)-[N-acetyl-alpha-neuraminosyl-(2->3)]-beta-D-galactosyl-(1->4)-beta-D-glucosyl-(11')-ceramide(1-)
Formula: C68H117N3O41R
SMILES: O([C@@H]1[C@H](O[C@@H](OC[C@@H]([C@@H]([C@@H](CCCCCCCCCCCCCC)O)O)NC(*)=O)[C@@H]([C@H]1O)O)CO)[C@H]2[C@@H]([C@H]([C@H]([C@H](O2)CO)O[C@H]3[C@@H]([C@H]([C@H]([C@H](O3)CO)O)O[C@H]4[C@@H]([C@H]([C@H]([C@H](O4)CO)O)O[C@@H]5[C@@H]([C@H]([C@H]([C@H](O5)CO)O)O)O)O[C@@H]6O[C@H]([C@H]([C@H]([C@@H]6O)O)O)C)NC(C)=O)O[C@@]7(C[C@@H]([C@H]([C@@](O7)([C@@H]([C@@H](CO)O)O)[H])NC(C)=O)O)C(=O)[O-])O
ChEBI: CHEBI:142293
Lipid structures in the class: 85